Proposed model for the negative or positive regulation of chondrocyte maturation or apoptosis by Smpd3/nSMase2, respectively
Bone Morphogenic Protein (BMP) Signaling Up-regulates Neutral Sphingomyelinase 2 to Suppress Chondrocyte Maturation via the Akt Protein Signaling Pathway as a Negative Feedback Mechanism. Hironori Kakoi, et al. J Biol Chem. 2014 Mar 21;289(12):8135-8150. PMC3961644, F8

Proposed model for the negative or positive regulation of chondrocyte maturation or apoptosis by Smpd3/nSMase2, respectively. BMP-2 promotes chondrogenesis by multiple pathways, including activation of Akt signaling and the subsequent induction of Has2. During chondrocyte maturation, up-regulated Runx2 induces Smpd3 in concert with BMP signaling. nSMase2 releases ceramide, which activates PP2A to dephosphorylate Akt. This blockade of the Akt pathway interferes not only with chondrocyte maturation but also with Has2-mediated production of HA.

Possible Homo sapiens genes, matched automatically to the figure's text: BMP2, COL2A1, SOX9, HAS2, COL10A1, RUNX2, ACAN, SMPD3
Possible Mus musculus genes, matched automatically to the figure's text: Col2a1, Sox9, Has2, Col10a1, Runx2, Acan, Smpd3
